MNXR193334: enoyl-[acyl-carrier-protein] reductase (NADH)

Reaction: NADH (MNXM10) + a (2E)-8-methylnon-2-enoyl-[acp] (MNXM1133931) + H(+) (MNXM1) = an 8-methylnonanoyl-[acyl-carrier protein] (MNXM1133933) + NAD(+) (MNXM8)
Mass and charge balanced.
Compounds:
- NADH (MNXM10; chebi:57945), C21H27N7O14P2, charge -2, SMILES NC(=O)C1=CN([C@@H]2O[C@H](COP(=O)([O-])OP(=O)([O-])OC[C@H]3O[C@@H](N4C=NC5=C4N=CN=C5N)[C@H](O)[C@@H]3O)[C@@H](O)[C@H]2O)C=CC1
- a (2E)-8-methylnon-2-enoyl-[acp] (MNXM1133931; metacycM:8-Methyl-Non-2-enoyl-ACPs), C24H41N3O9PS*2, charge -1, SMILES [*]N[C@@H](COP(=O)([O-])OCC(C)(C)[C@@H](O)C(=O)NCCC(=O)NCCSC(=O)/C=C/CCCCC(C)C)C([*])=O
- H(+) (MNXM1; mnx:PROTON), H, charge 1, SMILES [H+]
- an 8-methylnonanoyl-[acyl-carrier protein] (MNXM1133933; metacycM:8-Methylnonanoyl-ACPs), C24H43N3O9PS*2, charge -1, SMILES [*]N[C@@H](COP(=O)([O-])OCC(C)(C)[C@@H](O)C(=O)NCCC(=O)NCCSC(=O)CCCCCCC(C)C)C([*])=O
- NAD(+) (MNXM8; chebi:57540), C21H26N7O14P2, charge -1, SMILES NC(=O)C1=CC=C[N+]([C@@H]2O[C@H](COP(=O)([O-])OP(=O)([O-])OC[C@H]3O[C@@H](N4C=NC5=C4N=CN=C5N)[C@H](O)[C@@H]3O)[C@@H](O)[C@H]2O)=C1
EC numbers: 1.3.1.9 (enoyl-[acyl-carrier-protein] reductase (NADH))

The same reaction in each source database:
- MetaCyc RXN-21688: an 8-methylnonanoyl-[acyl-carrier protein] + NAD+ <= a (2E)-8-methylnon-2-enoyl-[acp] + NADH + H+
